NRF2-mediated oxidative stress response
Messenger RNA sequencing and pathway analysis provide novel insights into the biological basis of chickens’ feed efficiency. Nan Zhou, et al. BMC Genomics. 2015;16(1):195. PMC4414306, F7

NRF2-mediated oxidative stress response. A. The Keap1-NRF2 pathway from IPA software. Canonical pathway analysis identified that the Keap1-NRF2 pathway was statistically significant with P-value = 6.96E-04. Red and green symbols indicate genes up- and down-regulated in the high-FE chickens, respectively. The color intensity is proportional to the degree of fold change. B. NRF2 (NFE2L2) is predicted to be activated in the high-FE chickens by Ingenuity Upstream Regulator Analysis.

Candidate Homo sapiens genes, from OCR of the figure and alias matching: KEAP1, MAF, PPIB, AOX1, TXN, GHR, EN1, OSTN, MSMO1, PKIA, PSAT1, TBXAS1, RYR3
